Reaction catalysed:
- beta-D-fructose 1,6-bisphosphate = D-glyceraldehyde 3-phosphate + dihydroxyacetone phosphate
Rhea reactions: beta-D-fructose 1,6-bisphosphate = D-glyceraldehyde 3-phosphate + dihydroxyacetone phosphate (RHEA:14729)
Cofactors recorded on its proteins: Zn(2+) (67), Mg(2+) (11)
Pathways recorded on its proteins:
- Carbohydrate degradation; glycolysis; D-glyceraldehyde 3-phosphate and glycerone phosphate from D-glucose (163)
- Carbohydrate biosynthesis; gluconeogenesis (18)
- Carbohydrate biosynthesis; Calvin cycle (8)
- Carbohydrate metabolism; fructose metabolism (7)
- Aromatic compound metabolism (1)

Swiss-Prot proteins (189 in 145 organisms):
- Aeropyrum pernix (strain ATCC 700893 / DSM 11879 / JCM 9820 / NBRC 100138 / K1): fba (Q9YG90)
- Anabaena sp. (strain L31): P83155
- Arabidopsis thaliana (Mouse-ear cress): FBA4 (F4KGQ0), FBA5 (O65581), FBA6 (Q9SJQ9), FBA7 (P22197), FBA8 (Q9LF98), FBA1 (Q9SJU4), FBA2 (Q944G9), FBA3 (Q9ZU52)
- Aspergillus oryzae (strain ATCC 42149 / RIB 40) (Yellow koji mold): fbaA (Q9HGY9)
- Bacillus subtilis (strain 168): fbaA (P13243)
- Borreliella burgdorferi (strain ATCC 35210 / DSM 4680 / CIP 102532 / B31) (Borrelia burgdorferi): fba (O51401)
- Bos taurus (Bovine): ALDOB (Q3T0S5)
- Buchnera aphidicola subsp. Acyrthosiphon pisum (strain APS) (Acyrthosiphon pisum symbiotic bacterium): fbaA (P57526)
- Buchnera aphidicola subsp. Baizongia pistaciae (strain Bp): fbaA (Q89AB6)
- Buchnera aphidicola subsp. Schizaphis graminum (strain Sg): fbaA (Q8K9B2)
- Caenorhabditis elegans: aldo-1 (P54216), aldo-2 (P46563)
- Campylobacter jejuni subsp. jejuni serotype O:2 (strain ATCC 700819 / NCTC 11168): fba (Q0PAS0)
- Campylobacter jejuni subsp. jejuni serotype O:23/36 (strain 81-176): fba (A1VYV7)
- Candida albicans (strain SC5314 / ATCC MYA-2876) (Yeast): FBA1 (Q9URB4)
- Carassius auratus (Goldfish): aldoc (P53448)
- Cenarchaeum symbiosum (strain A): fbp (A0RV30)
- Cereibacter sphaeroides (Rhodobacter sphaeroides): cfxA (P27995), cfxB (P29271)
- Chlamydia muridarum (strain MoPn / Nigg): fbaB (Q9PKH8)
- Chlamydia pneumoniae (Chlamydophila pneumoniae): fbaB (Q9Z8Q7)
- Chlamydia trachomatis serovar D (strain ATCC VR-885 / DSM 19411 / UW-3/Cx): fbaB (O84217)
- Chlamydomonas reinhardtii (Chlamydomonas smithii): ALDCHL (Q42690)
- Cicer arietinum (Chickpea) (Garbanzo): ALDC (O65735)
- Clostridium acetobutylicum (strain ATCC 824 / DSM 792 / JCM 1419 / IAM 19013 / LMG 5710 / NBRC 13948 / NRRL B-527 / VKM B-1787 / 2291 / W): fda (Q97TN4)
- Clostridium beijerinckii (strain ATCC 51743 / NCIMB 8052) (Clostridium acetobutylicum): fda (A6LXU8)
- Coccidioides immitis (strain RS) (Valley fever fungus): CIMG_05755 (P0CJ44)
- Corynebacterium glutamicum (strain ATCC 13032 / DSM 20300 / JCM 1318 / BCRC 11384 / CCUG 27702 / LMG 3730 / NBRC 12168 / NCIMB 10025 / NRRL B-2784 / 534): fba (P19537)
- Cupriavidus necator (strain ATCC 17699 / DSM 428 / KCTC 22496 / NCIMB 10442 / H16 / Stanier 337) (Ralstonia eutropha): cbbAC (Q59100), cbbAP (Q59101)
- Danio rerio (Zebrafish) (Brachydanio rerio): aldoca (Q4KMC8), aldocb (Q8JH70), aldob (Q8JH71)
- Dictyostelium discoideum (Social amoeba): fba (Q86A67)
- Drosophila melanogaster (Fruit fly): Aldo (P07764)
- Echinococcus multilocularis (Fox tapeworm): FBPA (Q9GP32)
- Edwardsiella ictaluri (strain 93-146): fba (O52402)
- Encephalitozoon cuniculi (strain GB-M1) (Microsporidian parasite): ECU01_0240 (Q8SSM8)
- Escherichia coli (strain K12): fbaB (P0A991), fbaA (P0AB71)
- Escherichia coli O157:H7: fbaA (P0AB72)
- Escherichia coli O6:H1 (strain CFT073 / ATCC 700928 / UPEC): fbaB (P0A992)
- Fusobacterium nucleatum subsp. nucleatum (strain ATCC 25586 / DSM 15643 / BCRC 10681 / CIP 101130 / JCM 8532 / KCTC 2640 / LMG 13131 / VPI 4355): fda (Q8RGH3)
- Gadus morhua (Atlantic cod): ALDOA (P86980)
- Gallus gallus (Chicken): ALDOA (A0A8V0X7U8), ALDOB (P07341), ALDOC (P53449)
- Geobacillus stearothermophilus (Bacillus stearothermophilus): fba (P94453)
- Giardia intestinalis (strain ATCC 50803 / WB clone C6) (Giardia lamblia): fba (A8B2U2)
- Haemophilus influenzae (strain ATCC 51907 / DSM 11121 / KW20 / Rd): fba (P44429)
- Halobacterium salinarum (strain ATCC 29341 / DSM 671 / R1): fba1 (B0R3Y0)
- Halobacterium salinarum (strain ATCC 700922 / JCM 11081 / NRC-1) (Halobacterium halobium): VNG_0683C (Q9HRI2)
- Haloferax volcanii (strain ATCC 29605 / DSM 3757 / JCM 8879 / NBRC 14742 / NCIMB 2012 / VKM B-1768 / DS2) (Halobacterium volcanii): fba (D4GYE0)
- Helicobacter pylori (strain ATCC 700392 / 26695) (Campylobacter pylori): fba (P56109)
- Helicobacter pylori (strain J99 / ATCC 700824) (Campylobacter pylori J99): fba (Q9ZMQ6)
- Homo sapiens (Human): ALDOA (P04075), ALDOB (P05062), ALDOC (P09972)
- Ignicoccus hospitalis (strain KIN4/I / DSM 18386 / JCM 14125): fbp (A8A9E4)
- Kluyveromyces lactis (strain ATCC 8585 / CBS 2359 / DSM 70799 / NBRC 1267 / NRRL Y-1140 / WM37) (Yeast) (Candida sphaerica): FBA1 (Q9C2U0)
- Lethenteron camtschaticum (Japanese lamprey) (Lampetra japonica): P53445, P53446
- Lymnaea stagnalis (Great pond snail) (Helix stagnalis): P91759
- Macaca fascicularis (Crab-eating macaque) (Cynomolgus monkey): ALDOC (Q9GKW3)
- Metallosphaera sedula (strain ATCC 51363 / DSM 5348 / JCM 9185 / NBRC 15509 / TH2): fbp (A4YIZ5)
- Methanocaldococcus jannaschii (strain ATCC 43067 / DSM 2661 / JAL-1 / JCM 10045 / NBRC 100440) (Methanococcus jannaschii): MJ1585 (Q58980), fbp (Q57747)
- Methanothermobacter marburgensis (strain ATCC BAA-927 / DSM 2133 / JCM 14651 / NBRC 100331 / OCM 82 / Marburg) (Methanobacterium thermoautotrophicum): fbp (D9PUH5)
- Moorella thermoacetica (strain ATCC 39073 / JCM 9320): fbp (Q2RG86)
- Mus musculus (Mouse): Aldoa (P05064), Aldob (Q91Y97), Aldoc (P05063)
- Mycobacterium bovis (strain ATCC BAA-935 / AF2122/97): fba (P67476)
- Mycobacterium leprae (strain TN): fba (O69600)
- Mycobacterium tuberculosis (strain ATCC 25618 / H37Rv): fba (P9WQA3)
- Mycobacterium tuberculosis (strain CDC 1551 / Oshkosh): fba (P9WQA2)
- Mycoplasmoides genitalium (strain ATCC 33530 / DSM 19775 / NCTC 10195 / G37) (Mycoplasma genitalium): fba (P47269)
- Mycoplasmoides pneumoniae (strain ATCC 29342 / M129 / Subtype 1) (Mycoplasma pneumoniae): fba (P75089)
- Neurospora crassa (strain ATCC 24698 / 74-OR23-1A / CBS 708.71 / DSM 1257 / FGSC 987): fba (P53444)
- Nostoc commune: fba (Q9XDP3)
- Nostoc sp. (strain PCC 7120 / SAG 25.82 / UTEX 2576): fda (Q8YNK2)
- Oceanobacillus iheyensis (strain DSM 14371 / CIP 107618 / JCM 11309 / KCTC 3954 / HTE831): fda (Q8ELI2)
- Oryctolagus cuniculus (Rabbit): ALDOA (P00883), ALDOB (P79226)
- Oryza sativa subsp. japonica (Rice): FBA1 (P17784), FBA2 (Q10A30), FBA3 (Q5N725), ALDP (Q40677)
- Ovis aries (Sheep): ALDOB (P52210)
- Pan troglodytes (Chimpanzee): ALDOA (A5A6I5), ALDOC (Q5R1X4)
- Paracoccidioides lutzii (strain ATCC MYA-826 / Pb01) (Paracoccidioides brasiliensis): FBA1 (Q96UH7), FBA2 (Q8J0N6)
- Pinus strobus (Eastern white pine): P84722
- Pisum sativum (Garden pea) (Lathyrus oleraceus): P46256, P46257, Q01516, Q01517
- Plasmodium berghei (strain Anka): ALDO2 (P49577)
- Plasmodium falciparum: FBPA (P14223)
- Plasmodium falciparum (isolate 3D7): FBPA (Q7KQL9)
- Plasmodium falciparum (isolate K1 / Thailand): FBPA (Q27744)
- Pongo abelii (Sumatran orangutan) (Pongo pygmaeus abelii): ALDOA (Q5NVR5), ALDOB (Q5RFA6)
- Porphyromonas gingivalis (strain ATCC 33277 / DSM 20709 / CIP 103683 / JCM 12257 / NCTC 11834 / 2561): fda (B2RLG9)
- Porphyromonas gingivalis (strain ATCC BAA-308 / W83): fda (P60053)
- Pseudomonas aeruginosa (strain ATCC 15692 / DSM 22644 / CIP 104116 / JCM 14847 / LMG 12228 / 1C / PRS 101 / PAO1): fba (Q9I5Y1)
- Pyrobaculum neutrophilum (strain DSM 2338 / JCM 9278 / NBRC 100436 / V24Sta) (Thermoproteus neutrophilus): fbp (B1YAL1)
- Pyrococcus abyssi (strain GE5 / Orsay): fba (Q9V2I6)
- Pyrococcus furiosus (strain ATCC 43587 / DSM 3638 / JCM 8422 / Vc1): fba (P58314)
- Pyrococcus horikoshii (strain ATCC 700860 / DSM 12428 / JCM 9974 / NBRC 100139 / OT-3): fba (O57840)
- Rattus norvegicus (Rat): Aldoa (P05065), Aldob (P00884), Aldoc (P09117)
- Rhizobium meliloti (strain 1021) (Ensifer meliloti) (Sinorhizobium meliloti): cbbA (P58336)
- Rhodobacter capsulatus (Rhodopseudomonas capsulata): cbbA (P50923)
- Saccharomyces cerevisiae (strain ATCC 204508 / S288c) (Baker's yeast): FBA1 (P14540)
- Salmo salar (Atlantic salmon): B5DGM7
- Schistosoma mansoni (Blood fluke): P53442
- Schizosaccharomyces pombe (strain 972 / ATCC 24843) (Fission yeast): fba1 (P36580)
- Shigella flexneri: fbaA (P0AB73)
- Sinorhizobium medicae (strain WSM419) (Ensifer medicae): cbbA (P56888)
- Sparus aurata (Gilthead sea bream): aldob (P53447)
- Spinacia oleracea (Spinach): P16096, P29356
- Staphylococcus aureus (strain COL): fda (Q5HCU6), fba (Q5HE75)
- Staphylococcus aureus (strain JH1): fda (A6U4Y6)
- Staphylococcus aureus (strain JH9): fda (A5IW31)
- Staphylococcus aureus (strain MRSA252): fda (Q6GDJ7), fba (Q6GEV0)
- Staphylococcus aureus (strain MSSA476): fda (Q6G670), fba (Q6G7I5)
- Staphylococcus aureus (strain MW2): fda (Q8NUM5), fba (P67478)
- Staphylococcus aureus (strain Mu3 / ATCC 700698): fda (A7X6Y6)
- Staphylococcus aureus (strain Mu50 / ATCC 700699): fda (P67472), fba (P67477)
- Staphylococcus aureus (strain N315): fda (P99117), fba (P99075)
- Staphylococcus aureus (strain NCTC 8325 / PS 47): fda (Q2FV17)
- Staphylococcus aureus (strain Newman): fda (A6QK93)
- Staphylococcus aureus (strain USA300 / TCH1516): fda (A8Z3K5)
- Staphylococcus aureus (strain USA300): fda (Q2FDQ4)
- Staphylococcus aureus (strain bovine RF122 / ET3-1): fda (Q2YWF3)
- Staphylococcus carnosus (strain TM300): fda (Q07159)
- Staphylococcus epidermidis (strain ATCC 12228 / FDA PCI 1200): fda (Q8CMY5), fba (Q8CNI3)
- Staphylococcus epidermidis (strain ATCC 35984 / DSM 28319 / BCRC 17069 / CCUG 31568 / BM 3577 / RP62A): fda (Q5HL21), fba (Q5HM97)
- Staphylococcus haemolyticus (strain JCSC1435): fda (Q4L9B6)
- Streptococcus pneumoniae (strain ATCC BAA-255 / R6): fba (P0A4S2)
- Streptococcus pneumoniae serotype 4 (strain ATCC BAA-334 / TIGR4): fba (P0A4S1)
- Streptococcus pyogenes serotype M1: fba (P68905)
- Streptococcus pyogenes serotype M18 (strain MGAS8232): fba (P68906)
- Streptococcus pyogenes serotype M3 (strain ATCC BAA-595 / MGAS315): fba (P0CZ58)
- Streptococcus pyogenes serotype M3 (strain SSI-1): fba (P0CZ59)
- Streptococcus pyogenes serotype M6 (strain ATCC BAA-946 / MGAS10394): fba (Q5XA12)
- Streptomyces coelicolor (strain ATCC BAA-471 / A3(2) / M145): fba (Q9X8R6)
- Streptomyces galbus: fba (Q9ZEM7)
- Stutzerimonas stutzeri (Pseudomonas stutzeri): fba (O87796)
- Sulfurisphaera tokodaii (strain DSM 16993 / JCM 10545 / NBRC 100140 / 7) (Sulfolobus tokodaii): fbp (F9VMT6)
- Synechocystis sp. (strain ATCC 27184 / PCC 6803 / Kazusa): fda (P74309), fbaA (Q55664)
- Thermococcus kodakarensis (strain ATCC BAA-918 / JCM 12380 / KOD1) (Pyrococcus kodakaraensis (strain KOD1)): fba (Q8J308), fbp (Q8NKR9)
- Thermococcus onnurineus (strain NA1): fbp (B6YTP6)
- Thermoproteus tenax (strain ATCC 35583 / DSM 2078 / JCM 9277 / NBRC 100435 / Kra 1): fba (P58315)
- Thermus caldophilus: fba (Q703I2)
- Thermus thermophilus (strain ATCC BAA-163 / DSM 7039 / HB27): fbp (Q72K02)
- Thunnus albacares (Yellowfin tuna) (Neothunnus macropterus): ALDOA (P86979)
- Toxoplasma gondii: ald-1 (Q8I8I2)
- Treponema denticola (strain ATCC 35405 / DSM 14222 / CIP 103919 / JCM 8153 / KCTC 15104): fda (Q73QV3)
- Treponema pallidum (strain DSM 117211 / Nichols): fba (O83668)
- Trypanosoma brucei brucei: ALD (P07752)
- Ureaplasma parvum serovar 3 (strain ATCC 700970): fba (Q9PPP3)
- Xanthobacter flavus: cbbA (Q56815)
- Xanthomonas campestris pv. campestris (strain ATCC 33913 / DSM 3586 / NCPPB 528 / LMG 568 / P 25): XCC3185 (Q8P5Z7)
- Xanthomonas citri pv. citri (strain 306): XAC3344 (Q8PHB5)
- Xylella fastidiosa (strain 9a5c): XF_0826 (Q9PF52)
- Xylella fastidiosa (strain Temecula1 / ATCC 700964): PD_1845 (Q87AI0)
- Zea mays (Maize): P08440

This is EC 4.1.2.13, fructose-bisphosphate aldolase.
Other names: aldolase; D-fructose-1,6-bisphosphate D-glyceraldehyde-3-phosphate-lyase; fructose-1,6-bisphosphate triosephosphate-lyase
Class: Lyases (EC 4.-.-.-) > Carbon-carbon lyases (EC 4.1.-.-) > Aldehyde-lyases (EC 4.1.2.-)
Comments:
- Also acts on (3S,4R)-ketose 1-phosphates.
- The enzymes increase electron-attraction by the carbonyl group, some (Class I) forming a protonated imine with it, others (Class II), mainly of microbial origin, polarizing it with a metal ion, e.g. zinc.
- Formerly EC 4.1.2.7.
